Organism: Homo sapiens
Source: CollecTRI
Content: signed transcription factor to target gene interactions collected from curated and text-mined resources

Targets with no sign in the literature, counted as activated by default (2):
- PDE6B (phosphodiesterase 6B): ExTRI, GEREDB; PMID 17141759
- RHO (rhodopsin): ExTRI, GEREDB; PMID 12566383, 17141759, 18854042

Transcription factor: FIZ1 (FLT3 interacting zinc finger 1)
